Organism: Homo sapiens
Source: OmniPath curated transcription factor targets

Targets, with the resources that list them (1):
- TMEM37 (transmembrane protein 37): KEGG

Transcription factor: WNT1 (Wnt family member 1)
